Kcnq2, Scn2a mouse PMID:16464983
Organism: Mus musculus
Type: Gene Ontology causal activity model

Activities:
1. activity of Kcnq2 [PMID 16464983]
   occurs in: brain [PMID 16464983]
   is causally upstream of or within nerve development [PMID 16464983]
2. activity of Scn2a [PMID 16464983]
   occurs in: brain [PMID 16464983]
   is causally upstream of or within nerve development [PMID 16464983]
3. activity of Kcnq2 [PMID 16464983]
   occurs in: hippocampus [PMID 16464983]
   is causally upstream of or within sodium ion transmembrane transport [PMID 16464983]
4. activity of Kcnq2 [PMID 16464983]
   is causally upstream of or within dentate gyrus development [PMID 16464983]
5. activity of Scn2a [PMID 16464983]
   is causally upstream of or within dentate gyrus development [PMID 16464983]

Gene products: Kcnq2, Scn2a